Pathway figure: Reactive oxygen species during heart regeneration in zebrafish: Lessons for future clinical therapies
Paper: Reactive oxygen species during heart regeneration in zebrafish: Lessons for future clinical therapies. Olivia Helston, et al. Wound Repair Regen. 2021 Mar-Apr;29(2):211-224. PMC8611801, F4
Possible Homo sapiens genes, matched automatically to the figure's text: FGFR1, FGFR2, FGFR3, FGFR4, FGFRL1, MAP2K1, MAP2K2, MAP2K7, MAPK3, MAPK1, EPHB2, DUSP6, CYBB

Caption: Reactive oxygen species/hydrogen peroxide promotes zebrafish heart regeneration via a de‐repression mechanism involving the Dusp6. Upon injury, growth factor signaling activates the Ras/MAPK pathway. The activation, via phosphorylation, of Mek1/2 and Erk1/2 induces expression of dusp6. Dusp6 in turn dephosphorylates ERK1/2, thus de‐activating the FGF/Ras/MAPK pathway, which is necessary for heart regeneration. However, injury also stimulates H2O2 production close to the site of injury site via the activation of Duox and Nox2. The elevated levels of H2O2 reversibly inhibits the Dusp6 phosphatase via the oxidation of its catalytic cysteine, thus sustaining Ras/MAPK activation. Thus, the production of H2O2 promotes heart regeneration by a de‐repression mechanism. DPI and apocynin are inhibitors of Duox/Nox2. Catalase is an enzyme that destroys H2O2. CI is an inhibitor of Dusp6. U0126 is an inhibitor of Mek1/2. Adapted from Han et al
